Lactose synthesis

Organism: Homo sapiens
Source: Reactome R-HSA-5653890; GO: lactose biosynthetic process (GO:0005989)

Synthesis of the disaccharide lactose takes place within the Golgi apparatus of epithelial cells of the lactating mammary gland. The synthesis itself is a single chemical reaction of free glucose and UDP-galactose to form lactose and UDP. For this reaction to occur, glucose is transported from the cytosol into the Golgi lumen, and B4GALT1 interacts with LALBA (alpha-lactalbumin) to modulate its substrate specificity (Brew and Hill 1975).
References, PMID: 806951

Part of: Carbohydrate metabolism

Steps in order:

(1) D-glucose(out) = D-glucose(in)
Inputs: Glc [cytosol]
Outputs: Glc [Golgi lumen]
Catalyst: GLUT1 tetramer [Golgi membrane], D-glucose transmembrane transporter activity
SLC2A1 (aka GLUT1) tetramer in the Golgi membrane mediates the facilitated diffusion of glucose from the cytosol into the Golgi lumen. SLC2A1, normally confined to the plasma membrane, is also abundant in the Golgi membranes of epithelial cells of the lactating mammary gland, as demonstrated experimentally in mice (Nemeth et al. 2000). It is not known how this physiological state-specific relocalization is regulated.
Where:
  Glc = D-glucopyranose
  GLUT1 tetramer = complex of 4 SLC2A1
References, PMID: 10759149
Next: step 3

(2) B4GALT1 binds LALBA
Inputs: B4GALT1 [Golgi membrane] + LALBA [Golgi lumen]
Outputs: B4GALT1:LALBA [Golgi membrane]
Catalyst: LALBA [Golgi lumen], enzyme-substrate adaptor activity
Activators (+): UDP-Gal [Golgi lumen] | Mn2+ [Golgi lumen]
B4GALT1 (beta-1,4-galactosyltransferase 1) in the Golgi membrane associates with LALBA (alpha-lactalbumin) to form a heterodimer. This binding reaction is positively regulated by Mn2+ ions and UDP-galactose. This heterodimer has been observed both in solution in vitro and in crystalline form (Andrews 1970; Ramakrishnan & Qasba 2001). The galactosyltransferase enzyme is found in the Golgi membrane of many cell types. LALBA is expressed specifically in the lactating mammary gland. Binding LALBA modulates the specificity of the galactosyltransferase enzyme. Alone, B4GALT1 transfers galactose moieties to glycolipids and N-linked oligosaccharides of glycoproteins. Complexed with LALBA, it transfers galactose to free glucose to form lactose (Brew and Hill 1975).
Where:
  B4GALT1:LALBA = complex of B4GALT1, LALBA
  UDP-Gal = UDP-alpha-D-galactose(2-)
References, PMID: 11947697, 806951, 11419947
Next: step 3

(3) Glc + UDP-Gal => Lac + UDP
Inputs: UDP-Gal + Glc
Outputs: H+ + Lac + UDP
Location: Golgi lumen
Catalyst: B4GALT1:LALBA [Golgi membrane], lactose synthase activity (active unit: B4GALT1) (EC 2.4.1.22)
In the Golgi membrane, the B4GALT1 subunit of the B4GALT1:LALBA (beta-1,4-galactosyltransferase 1 : alpha-lactalbumin) complex catalyzes the transfer of galactose from UDP-galactose to free glucose to form galactose and UDP (Andrews 1970; Ramakrishnan & Qasba 2001). The representation here of a stable protein complex catalyzing the transformation of small molecule substrates provides a simplified view of the true reaction mechanism (Brew and Hill 1975), but is sufficient to identify the key participating molecules and their roles.
Where:
  Lac = lactose
References, PMID: 11947697, 806951, 11419947
Follows, from another pathway: SLC35A2 exchanges UDP-Gal, UDP-GalNAc for UMP (in Transport of nucleotide sugars)

Participating genes (3): B4GALT1, LALBA, SLC2A1